H2az1 (H2A.Z variant histone 1)
Mus musculus, PhosphoSitePlus regulatory sites

Protein type: DNA-binding
UniProt: P0C0S6

Modified sites with a known effect (2):
- K115 ubiquitylation: GVIPHIHkSLIGKKG | domain Histone_H2A_C | function: protein degradation | PMID 16687393
- K121 ubiquitylation: HKSLIGKkGQQKTV_ | domain Histone_H2A_C | function: protein degradation | PMID 16687393
